Candidate Homo sapiens genes, from OCR of the figure and alias matching: CSF3, MAPK13, MAPK14, MMP9, CCL5, MAPK12, MAPK11

Caption: . Proposed pathway for MMP9 signaling during RSV infection.
Paper: Matrix Metalloproteinase 9 Exerts Antiviral Activity against Respiratory Syncytial Virus. Abdoulaye J. Dabo, et al. PLoS One. 2015;10(8):e0135970. PMC4540458, F9
Pathway figure: Matrix Metalloproteinase 9 Exerts Antiviral Activity against Respiratory Syncytial Virus
